# Paraganglioma
KEGG disease H02538
Category: Neoplasm

Paragangliomas (PGLs) are rare neuroendocrine tumors that arise in sympathetic and parasympathetic paraganglia and derive from neural crest cells. The pathogenesis and progression of PGLs are very strongly influenced by genetics.

Genes:
(PGL1) SDHD (succinate dehydrogenase complex subunit D)
(PGL2) SDHAF2 (succinate dehydrogenase complex assembly factor 2)
(PGL3) SDHC (succinate dehydrogenase complex subunit C)
(PGL4) SDHB (succinate dehydrogenase complex iron sulfur subunit B)
(PGL5) SDHA (succinate dehydrogenase complex flavoprotein subunit A)
(PGL6) SLC25A11 (solute carrier family 25 member 11)
(PGL7) DLST (dihydrolipoamide S-succinyltransferase)

Pathways:
Citrate cycle (TCA cycle) (hsa00020)
Oxidative phosphorylation (hsa00190)

Subgroups:
Malignant paraganglioma

Classification:
Human diseases in ICD-11 classification > 02 Neoplasms > Benign neoplasms, except of lymphoid, haematopoietic, central nervous system or related tissues > Benign non-mesenchymal neoplasms > 2E92  Benign neoplasm of digestive organs

Cross-references:
ICD-11: 2E92.2
MeSH: D010235
OMIM: 168000 601650 605373 115310 614165 618464 618475

References:
Favier J et al. Paraganglioma and phaeochromocytoma: from genetics to personalized medicine. Nat Rev Endocrinol 11:101-11 (2015) doi:10.1038/nrendo.2014.188
Favier J et al. Hereditary paraganglioma/pheochromocytoma and inherited succinate dehydrogenase deficiency. Horm Res 63:171-9 (2005) doi:10.1159/000084685
Hao HX et al. SDH5, a gene required for flavination of succinate dehydrogenase, is mutated in paraganglioma. Science 325:1139-42 (2009) doi:10.1126/science.1175689
Buffet A et al. Germline Mutations in the Mitochondrial 2-Oxoglutarate/Malate Carrier SLC25A11 Gene Confer a Predisposition to Metastatic Paragangliomas. Cancer Res 78:1914-1922 (2018) doi:10.1158/0008-5472.CAN-17-2463
Remacha L et al. Recurrent Germline DLST Mutations in Individuals with Multiple Pheochromocytomas and Paragangliomas. Am J Hum Genet 104:651-664 (2019) doi:10.1016/j.ajhg.2019.02.017
